Current model of the PSK signaling pathway
Sulfated peptides and their receptors: Key regulators of plant development and stress adaptation. Liming He, et al. Plant Commun. 2024 Jun 10;5(6). PMC11211552, F1

A current model of the PSK signaling pathway.PSK binds to its receptors, the PSKRs, causing recruitment of the BAK1/SERKs co-receptors to the complex and leading to the phosphorylation, guanylate cyclase and CaM binding activities of the PSKRs. These early events initiate a downstream signaling cascade that regulates plant cell division, cell expansion, immunity response and other critical processes. PSKR1/ALR1 serves as a sensor for monitoring intracellular aluminum ions

Automatic matches of the figure's words to Homo sapiens gene names (unchecked): BAK1, RAE1, RNASE7, STK16, TAOK2, WNK1, PSMA1, PSMA2, PSMA3, PSMA4, PSMA5, PSMA6, PSMA7, PSMA8, PSMB1, PSMB10, PSMB2, PSMB3, PSMB4, PSMB5, PSMB6, PSMB7, PSMB8, PSMB9, PSMC1, PSMC2, PSMC3, PSMC4, PSMC5, PSMC6, PSMD1, PSMD10, PSMD11, PSMD12, PSMD13, PSMD14, PSMD2, PSMD3, PSMD4, PSMD5, PSMD6, PSMD7, PSMD8, PSMD9, PSME1, PSME2, PSME3, PSMF1, SEM1, USP5, RAB27A, PNPLA4
